# FGFR1-FLT1-VEGFB complex

Organism: Homo sapiens
Source: CORUM
Cell line: retinal endothelial cells (HRECs)
Purification: coimmunoprecipitation
Reference: PMID 37591843

VEGFB167 induces the formation of the FGFR1-VEGFR1 complex and binds with high affinity to this complex. VEGFB167 competes with FGF2 for FGFR1 binding and prevents thereby excessive angiogenesis by inhibiting the FGF2-FGFR1 pathway. The VEGFB167 isoform of VEGFB is predominantly expressed in most tissues and accounts for more than 80% of the total VEGFB transcripts.

Subunits (3):
- FGFR1 (fibroblast growth factor receptor 1): Fibroblast growth factor receptor 1
- FLT1 (fms related receptor tyrosine kinase 1): Vascular endothelial growth factor receptor 1
- VEGFB (vascular endothelial growth factor B): Vascular endothelial growth factor B

Synonyms: FGFR1-VEGFR1-VEGFB complex
Functions: cell surface receptor protein tyrosine kinase signaling pathway; cellular response to vascular endothelial growth factor stimulus; vascular endothelial growth factor signaling pathway; regulation of angiogenesis
